Ligand: Tetrahydrodeoxycorticosterone
Organism: Homo sapiens

Receptors in cell-cell communication lists:
1. GABRA1 (Gamma-aminobutyric acid receptor subunit alpha-1): listed by MEBOCOST, MetaLinksDB; metabolite receptor; metabolite inhibition
2. GABRA2 (Gamma-aminobutyric acid receptor subunit alpha-2): listed by MEBOCOST, MetaLinksDB; metabolite receptor; metabolite inhibition
3. GABRA3 (Gamma-aminobutyric acid receptor subunit alpha-3): listed by MEBOCOST, MetaLinksDB; metabolite receptor; metabolite inhibition
4. GABRA4 (Gamma-aminobutyric acid receptor subunit alpha-4): listed by MEBOCOST, MetaLinksDB; metabolite receptor; metabolite inhibition
5. GABRA5 (Gamma-aminobutyric acid receptor subunit alpha-5): listed by MEBOCOST, MetaLinksDB; metabolite receptor; metabolite inhibition
6. GABRA6 (Gamma-aminobutyric acid receptor subunit alpha-6): listed by MEBOCOST, MetaLinksDB; metabolite receptor; metabolite inhibition